SynGO synapse annotation of Gabbr2
GO-CAM causal activity model. Organism: Rattus norvegicus.
Rationale: Using preembedding immunohistochemical methods combined with quantitative analysis of GABAB receptor subunit immunoreactivity, this study provides a detailed description of the cellular and subcellular localization of GABAB1a/b and GABAB2 in the rat hippocampus: 1) GABAB1a/b and GABAB2 are colocalized and likely to form heterodimerized functional GABAB receptors in hippocampal neurons. 2) Both subunits were observed on presynaptic and, more abundantly, on postsynaptic elements 3) Presynaptic GABAB receptor subunits are found to be localized to GABAergic and putative glutamatergic axon terminals. The subunits are detected at the extrasynaptic membrane but also at the presynaptic membrane specialization. 4) The majority of postsynaptic subunits were localized to the extrasynaptic membrane of dendritic spines and shafts of principal cells and interneurons. 10/11/2017 Pim - Based on the known transmembrane topology of the protein, the "integral component of ... membrane" term was chosen.. Experimental description: M&M: Twenty-three adult male Wistar rats were used in the present study.

Annotated activities:
1. activity of Gabbr2 [electron microscopy, immunodetection assay, microscopy: PMID 14657159]
   occurs in: presynaptic membrane (part of glutamatergic synapse (part of hippocampal formation)) [PMID 14657159]

2. activity of Gabbr2 [electron microscopy, immunodetection assay, microscopy: PMID 14657159]
   occurs in: presynaptic membrane (part of GABA-ergic synapse (part of hippocampal formation)) [PMID 14657159]

Gene products: Gabbr2